Pathway figure: Biosynthesis of Commodity Chemicals From Oil Palm Empty Fruit Bunch Lignin
Paper: Biosynthesis of Commodity Chemicals From Oil Palm Empty Fruit Bunch Lignin. Tat-Ming Lo, et al. Front Microbiol. 2021;12:663642. PMC8064122, F2
Text mining of the figure suggests these Homo sapiens genes: MFAP1, CDH3

Caption: Synthetic metabolic pathways involved in the conversion of OPEFB lignin derivatives to converge to a single intermediate (protocatechuic acid) (1) and a linear precursor (β-ketoadipic acid) (2) that are needed for adipic acid and levulinic acid production. Pathway genes (in bold) and enzymes are fcs (feruloyl-CoA synthetase), ech (enoyl-CoA hydratase), vdh (vanillin dehydrogenase), vanAB (vanillate O-demethylase), pobA (p-hydroxybenzoate hydroxylase), pcaGH (protocatechuate 3,4-dioxygenase), pcaB (3-carboxy-cis,cis-muconate cycloisomerase), pcaC (4-carboxymuconolactone decarboxylase) and pcaD (β-ketoadipate enol-lactone hydrolase). Chemical structures were drawn using ACD/ChemSketch.
